# Brasofensine maleate (USAN)
KEGG drug D03153

Properties:
  Formula: C16H20Cl2N2O. C4H4O4
  Exact mass: 442.1062
  Mol weight: 443.32

Efficacy:
  Antiparkinsonian, Dopamine reuptake inhibitor

Targets:
  SLC6A3 (DAT1)

Pathways of the targets:
  Dopaminergic synapse (hsa04728)

Classification:
  Target-based classification of drugs > Transporters > Solute carrier family > SLC6 > SLC6A3 (DAT1)

Cross-references:
  CAS: 173830-14-3
  PubChem: 17397307
  LigandBox: D03153
